MNXR198922: decaprenylphosphoryl  ribose, arabinofuranose isomerization

Reaction: trans,octa-cis-decaprenylphospho-beta-D-arabinofuranose (MNXM1372587) = Decaprenylphosphoryl-beta-D-5-ribose (MNXM92250)
Not balanced or not checked.
Compounds:
- trans,octa-cis-decaprenylphospho-beta-D-arabinofuranose (MNXM1372587; chebi:65066), C55H90O8P, charge -1, SMILES CC(C)=CCC/C(C)=C/CC/C(C)=C\CC/C(C)=C\CC/C(C)=C\CC/C(C)=C\CC/C(C)=C\CC/C(C)=C\CC/C(C)=C\CC/C(C)=C\COP(=O)([O-])O[C@@H]1O[C@H](CO)[C@@H](O)[C@@H]1O
- Decaprenylphosphoryl-beta-D-5-ribose (MNXM92250; biggM:decdr_tb)

The same reaction in each source database:
- ModelSEED rxn10787 (decaprenylphosphoryl  ribose, arabinofuranose isomerization; DCPE; decaprenylphosphoryl ribose, arabinofuranose isomerization): decaprenylphosphoryl-beta-D-5-ribose = decaprenylphosphoryl-beta-D-arabinofuranose
